Organism: Yersinia pseudotuberculosis serotype IB (strain PB1/+)

Sub-pathway: dUMP from dCTP (dUTP route)
Step 1 of 2: dCTP deaminase, gene dcd (YPTS_1647), UniProt B2JZK6, EC 3.5.4.13
  dCTP + H2O + H(+) = dUTP + NH4(+) [RHEA:22680]
  Evidence for the pathway: by sequence model

Pathway: dUMP biosynthesis (pyrimidine metabolism) in Yersinia pseudotuberculosis serotype IB (strain PB1/+).
